Equation: (2E,6E)-farnesyl diphosphate = (+)-valencene + diphosphate
Left side:
- (2E,6E)-farnesyl diphosphate [2-trans,6-trans-farnesyl diphosphate(3−)]: CHEBI:175763; formula C15H25O7P2, charge -3; SMILES CC(C)=CCC/C(C)=C/CC/C(C)=C/COP(=O)([O-])OP(=O)([O-])[O-]
Right side:
- (+)-valencene: CHEBI:61700; formula C15H24, charge 0; SMILES C=C(C)[C@@H]1CCC2=CCC[C@@H](C)[C@]2(C)C1
- diphosphate [diphosphate(3−)]: CHEBI:33019; formula HO7P2, charge -3; SMILES O=P([O-])([O-])OP(=O)([O-])O
Reaction SMILES (left to right): CC(C)=CCC/C(C)=C/CC/C(C)=C/COP(=O)([O-])OP(=O)([O-])[O-]>>C=C(C)[C@@H]1CCC2=CCC[C@@H](C)[C@]2(C)C1.O=P([O-])([O-])OP(=O)([O-])O
Status: approved, chemically balanced.

Enzymes curated in Swiss-Prot (7 proteins, 6 organisms):
- Cannabis sativa (Hemp) (Marijuana): TPS8FN (A0A1V0QSF3; physiological direction left-to-right; experimental; PMID:28355238); TPS4FN (A0A1V0QSG6; physiological direction left-to-right; experimental; PMID:28355238)
- Citrus sinensis (Sweet orange) (Citrus aurantium var. sinensis): TPS1 (D0UZK2; physiological direction left-to-right; experimental; PMID:14617067, PMID:21818683)
- Dictyostelium purpureum (Slime mold): TPS12 (A0A385AJM6; physiological direction left-to-right; experimental; PMID:30254228)
- Solanum habrochaites (Wild tomato) (Lycopersicon hirsutum): TPS17 (G8H5N0; physiological direction left-to-right; experimental; PMID:21818683)
- Solanum lycopersicum (Tomato) (Lycopersicon esculentum): TPS17 (G5CV52; physiological direction left-to-right; experimental; PMID:21818683)
- Vitis vinifera (Grape): ValCS (Q6Q3H2; experimental; PMID:15464152, PMID:19359488)

Literature: PMID:15464152, PMID:19359488

Enzyme classification: EC 4.2.3.73, valencene synthase
Gene Ontology function: GO:0102905 valencene synthase activity
Cross-references: MetaCyc RXN-8608; KEGG R08691
Rhea entry RHEA:29511.
